Endoplasmic reticulum secretory pathway: Potential target against SARS-CoV-2
Endoplasmic reticulum secretory pathway: Potential target against SARS-CoV-2. Maarisha Upadhyay, et al. Virus Res. 2022 Oct 15;320:198897-198897. PMC9387115, F2

Schematic representation of clinical features associated with cytokine response in SARS-CoV-2 infections. 1. Coronavirus infects the cells of the lung. 2. Immune cells such as macrophages produce cytokines in response to the virus. 3. Cytokines attract more immune cells such as monocytes, neutrophils, eosinophils, and other white blood cells which produce more inflammatory cytokines, resulting in hyperinflammation that damages lung cells. 4. Damage can occur through fibrin formation. 5. Weakened blood vessels allow fluid to seep in to the lung cavities, leading to respiratory failure. The activated cytokines result in clinical features involving fever (IFN-γ, TNF-α, IL-1β, IL-6), disseminated intravascular coagulation (IFN-γ, TNF-α), decreased serum protein (IFN-γ), hyperlipidemia (TNF-α), acute phase protein (IL-1β, IL-6), liver damage (TNF-α, IL-18), hemodynamic instability (IFN-γ, TNF-α), acute kidney injury (IL-6), and anemia (IL-6). Thapsigargin, Paroxetine, Parthenolide, Sertraline, and Spiperone are ERS pathway inhibitors that reduce the production of multiple proinflammatory cytokines (Step 2).
